Pathway: myo-inositol biosynthesis
Organism: Danio rerio (Zebrafish) (Brachydanio rerio)

Class: Polyol metabolism

Sub-pathway: myo-inositol from D-glucose 6-phosphate
Step 2 of 2: Inositol monophosphatase 3, gene bpnt2, UniProt Q2YDR3, EC 3.1.3.25
  a myo-inositol phosphate + H2O = myo-inositol + phosphate [RHEA:24056]
  Cofactors: Mg(2+)
  Location: Membrane; Single-pass membrane protein
